A pathway curated in 1 organisms.

Members:
- Tropinesterase (EC 3.1.1.10), 1 protein: atropine + H2O = tropate + tropine + H(+)

Pathway: atropine degradation (alkaloid degradation).
